A drug

[Properties]
  Formula: C6304H9766N1678O2006S44
  Exact mass: 142480.1473
  Mol weight: 142567.98
  Type: Peptide Monoclonal antibody
  Sequence: (Heavy chain) EVQLLESGGG LVQPGGSLRL SCAASGFTFS SYAMSWVRQA PGKGLEWVSA ISGSGGSTYY ADSVKGRFTI SRDNSKNTLY LQMNSLRAED TAVYYCAILG ATSLSAFDIW GQGTMVTVSS ASTKGPSVFP LAPSSKSTSG GTAALGCLVK DYFPEPVTVS WNSGALTSGV HTFPAVLQSS GLYSLSSVVT VPSSSLGTQT YICNVNHKPS NTKVDKKVEP KSCDKTHTCP PCPAPEAAGA PSVFLFPPKP KDTLMISRTP EVTCVVVDVS HEDPEVKFNW YVDGVEVHNA KTKPREEQYN STYRVVSVLT VLHQDWLNGK EYKCKVSNKA LPAPIEKTIS KAKGQPREPQ VYTLPPSREE MTKNQVSLTC LVKGFYPSDI AVEWESNGQP ENNYKTTPPV LDSDGSFFLY SKLTVDKSRW QQGNVFSCSV MHEALHNHYT QKSLSLSPG (Light chain) QSVLTQPPSV SGAPGQRVTI SCTGSSSNIG AGYDVHWYQQ LPGTAPKLLI YGNSNRPSGV PDRFSGSKSG TSASLAITGL QAEDEADYYC QSYDSSLSGS GVFGGGTKLT VLGQPKAAPS VTLFPPSSEE LQANKATLVC LISDFYPGAV TVAWKADSSP VKAGVETTTP SKQSNNKYAA SSYLSLTPEQ WKSHRSYSCQ VTHEGSTVEK TVAPTECS (Disulfide bridge: H22-H96, H147-H203, H223-L217, H229-H'229, H232-H'232, H264-H324, H370-H428, H'22-H'96, H'147-H'203, H'223-L'217, H'264-H'324, H'370-H'428, L22-L90, L140-L199, L'22-L'90, L'140-L'199)

[Efficacy]
  Bleeding suppressant, Anti-tissue factor pathway inhibitor antibody

[Diseases]
  Hemophilia A
  Hemophilia B

[Targets]
  TFPI

[Pathways of the targets]
  Complement and coagulation cascades (hsa04610)

The drug described above: Marstacimab (USAN)
KEGG drug D11261
Also called: Marstacimab (genetical recombination) (JAN); Marstacimab-hncq; Hympavzi (TN)

[Classification]
  Anatomical Therapeutic Chemical (ATC) classification > B BLOOD AND BLOOD FORMING ORGANS > B02 ANTIHEMORRHAGICS > B02B VITAMIN K AND OTHER HEMOSTATICS > B02BX Other systemic hemostatics > B02BX11 Marstacimab
  USP drug classification > Blood Products and Modifiers > Blood Component Deficiency/ Replacement > Blood Component Deficiency/ Replacement, Hemophilia A > Marstacimab
  USP drug classification > Blood Products and Modifiers > Blood Component Deficiency/ Replacement > Blood Component Deficiency/ Replacement, Hemophilia B > Marstacimab
  Therapeutic category of drugs in Japan > 6  Agents against pathologic organisms and parasites > 63  Biological preparations > 634  Human blood preparations > 6349  Others
  Target-based classification of drugs > Peptidases and inhibitors > Peptidase inhibitors > Kunitz/BPTI family > TFPI
  New drug approvals in the USA [br08319.html] > New molecular entities and new therapeutic biological products
  New drug approvals in Europe [br08329.html] > European public assessment reports (EPAR) authorised medicine
  New drug approvals in Japan [br08318.html] > Drugs with new active ingredients
  New drug approvals in the USA, Europe and Japan [br08328.html] > Approval dates by FDA, EMA and PMDA

[Comment]
  Preventing bleeding in patients with hemophilia
  Therapeutic category: 6349
  ATC code: B02BX11
  Product: D11261<JP/US>

[Cross-references]
  CAS: 1985638-39-8
  PubChem: 384585239
  » Japanese version   » Back
